Reaction: O2 + Acid Blue 62 <-> 2 H2O + Oxidized donor (SABIO-RK)

Aquifex aeolicus: laccase (EC 1.10.3.2).
  O2 + Acid Blue 62 => H2O + Oxidized donor
  Acid Blue 62 + O2 => H2O + Oxidized donor